L-tyrosine degradation III
GO-CAM causal activity model. Organism: Saccharomyces cerevisiae S288C.
Gene products: ADH1, ADH2, ADH3, ADH4, ADH5, ARO8, ARO9, PDC1, PDC5, PDC6

Steps, upstream to downstream:
1. activity of ARO9 [automatically integrated combinatorial: GO_REF:0000123]
   pyruvate + L-tyrosine zwitterion => 3-(4-hydroxyphenyl)pyruvate + L-alanine zwitterion [GO_REF:0000123]
   occurs in: cytosol [GO_REF:0000123]
   part of: L-tyrosine catabolic process [GO_REF:0000123]
   provides input for step 5 (PDC1 4-hydroxyphenylpyruvate decarboxylase activity) [automatically integrated combinatorial: GO_REF:0000123]; step 4 (PDC5 4-hydroxyphenylpyruvate decarboxylase activity) [automatically integrated combinatorial: GO_REF:0000123]; step 3 (PDC6 4-hydroxyphenylpyruvate decarboxylase activity) [automatically integrated combinatorial: GO_REF:0000123]
2. activity of ARO8 [automatically integrated combinatorial: GO_REF:0000123]
   2-oxoglutarate(2-) + L-tyrosine zwitterion => L-glutamate(1-) + 3-(4-hydroxyphenyl)pyruvate [GO_REF:0000123]
   occurs in: cytosol [GO_REF:0000123]
   part of: L-tyrosine catabolic process [GO_REF:0000123]
   provides input for step 5 (PDC1 4-hydroxyphenylpyruvate decarboxylase activity) [automatically integrated combinatorial: GO_REF:0000123]; step 4 (PDC5 4-hydroxyphenylpyruvate decarboxylase activity) [automatically integrated combinatorial: GO_REF:0000123]; step 3 (PDC6 4-hydroxyphenylpyruvate decarboxylase activity) [automatically integrated combinatorial: GO_REF:0000123]
3. 4-hydroxyphenylpyruvate decarboxylase activity, enabled by PDC6 [automatically integrated combinatorial: GO_REF:0000123]
   3-(4-hydroxyphenyl)pyruvate + hydron => (4-hydroxyphenyl)acetaldehyde + carbon dioxide [GO_REF:0000123]
   occurs in: cytosol [GO_REF:0000123]
   part of: L-tyrosine catabolic process [GO_REF:0000123]
   provides input for step 10 (ADH1 alcohol dehydrogenase (NAD+) activity) [automatically integrated combinatorial: GO_REF:0000123]; step 9 (ADH2 alcohol dehydrogenase (NAD+) activity) [automatically integrated combinatorial: GO_REF:0000123]; step 8 (ADH3 alcohol dehydrogenase (NAD+) activity) [automatically integrated combinatorial: GO_REF:0000123]; step 7 (ADH4 alcohol dehydrogenase (NAD+) activity) [automatically integrated combinatorial: GO_REF:0000123]; step 6 (ADH5 alcohol dehydrogenase (NAD+) activity) [automatically integrated combinatorial: GO_REF:0000123]
4. 4-hydroxyphenylpyruvate decarboxylase activity, enabled by PDC5 [automatically integrated combinatorial: GO_REF:0000123]
   3-(4-hydroxyphenyl)pyruvate + hydron => (4-hydroxyphenyl)acetaldehyde + carbon dioxide [GO_REF:0000123]
   occurs in: cytosol [GO_REF:0000123]
   part of: L-tyrosine catabolic process [GO_REF:0000123]
   provides input for step 10 (ADH1 alcohol dehydrogenase (NAD+) activity) [automatically integrated combinatorial: GO_REF:0000123]; step 9 (ADH2 alcohol dehydrogenase (NAD+) activity) [automatically integrated combinatorial: GO_REF:0000123]; step 8 (ADH3 alcohol dehydrogenase (NAD+) activity) [automatically integrated combinatorial: GO_REF:0000123]; step 7 (ADH4 alcohol dehydrogenase (NAD+) activity) [automatically integrated combinatorial: GO_REF:0000123]; step 6 (ADH5 alcohol dehydrogenase (NAD+) activity) [automatically integrated combinatorial: GO_REF:0000123]
5. 4-hydroxyphenylpyruvate decarboxylase activity, enabled by PDC1 [automatically integrated combinatorial: GO_REF:0000123]
   hydron + 3-(4-hydroxyphenyl)pyruvate => (4-hydroxyphenyl)acetaldehyde + carbon dioxide [GO_REF:0000123]
   occurs in: cytosol [GO_REF:0000123]
   part of: L-tyrosine catabolic process [GO_REF:0000123]
   provides input for step 10 (ADH1 alcohol dehydrogenase (NAD+) activity) [automatically integrated combinatorial: GO_REF:0000123]; step 9 (ADH2 alcohol dehydrogenase (NAD+) activity) [automatically integrated combinatorial: GO_REF:0000123]; step 8 (ADH3 alcohol dehydrogenase (NAD+) activity) [automatically integrated combinatorial: GO_REF:0000123]; step 7 (ADH4 alcohol dehydrogenase (NAD+) activity) [automatically integrated combinatorial: GO_REF:0000123]; step 6 (ADH5 alcohol dehydrogenase (NAD+) activity) [automatically integrated combinatorial: GO_REF:0000123]
6. alcohol dehydrogenase (NAD+) activity, enabled by ADH5 [automatically integrated combinatorial: GO_REF:0000123]
   (4-hydroxyphenyl)acetaldehyde + hydron + NADH(2-) => NAD(1-) + 2-(4-hydroxyphenyl)ethanol [GO_REF:0000123]
   occurs in: cytosol [GO_REF:0000123]
   part of: L-tyrosine catabolic process [GO_REF:0000123]
7. alcohol dehydrogenase (NAD+) activity, enabled by ADH4 [automatically integrated combinatorial: GO_REF:0000123]
   (4-hydroxyphenyl)acetaldehyde + hydron + NADH(2-) => NAD(1-) + 2-(4-hydroxyphenyl)ethanol [GO_REF:0000123]
   occurs in: cytosol [GO_REF:0000123]
   part of: L-tyrosine catabolic process [GO_REF:0000123]
8. alcohol dehydrogenase (NAD+) activity, enabled by ADH3 [automatically integrated combinatorial: GO_REF:0000123]
   (4-hydroxyphenyl)acetaldehyde + hydron + NADH(2-) => NAD(1-) + 2-(4-hydroxyphenyl)ethanol [GO_REF:0000123]
   occurs in: cytosol [GO_REF:0000123]
   part of: L-tyrosine catabolic process [GO_REF:0000123]
9. alcohol dehydrogenase (NAD+) activity, enabled by ADH2 [automatically integrated combinatorial: GO_REF:0000123]
   (4-hydroxyphenyl)acetaldehyde + hydron + NADH(2-) => NAD(1-) + 2-(4-hydroxyphenyl)ethanol [GO_REF:0000123]
   occurs in: cytosol [GO_REF:0000123]
   part of: L-tyrosine catabolic process [GO_REF:0000123]
10. alcohol dehydrogenase (NAD+) activity, enabled by ADH1 [automatically integrated combinatorial: GO_REF:0000123]
   hydron + (4-hydroxyphenyl)acetaldehyde + NADH(2-) => 2-(4-hydroxyphenyl)ethanol + NAD(1-) [GO_REF:0000123]
   occurs in: cytosol [GO_REF:0000123]
   part of: L-tyrosine catabolic process [GO_REF:0000123]